Curated chemical-gene interactions, Comparative Toxicogenomics Database (part 15 of 18)
Organism: Rattus norvegicus

- oxymatrine inhibits the reaction [the compound results in increased expression of TNF protein] (PMID 15603720)
- Plant Extracts inhibits the reaction [the compound results in increased expression of TNF mRNA] (PMID 17157831)
- puerarin inhibits the reaction [the compound results in increased expression of TNF protein] (PMID 23146695)
- Quercetin inhibits the reaction [the compound results in increased expression of TNF mRNA] (PMID 22989100)
- raspberry ketone inhibits the reaction [the compound results in increased expression of TNF mRNA] (PMID 37009719)
- [Resveratrol co-treated with raspberry ketone] inhibits the reaction [the compound results in increased expression of TNF mRNA] (PMID 37009719)
- Resveratrol inhibits the reaction [the compound results in increased expression of TNF mRNA] (PMID 37009719)
- Rivaroxaban inhibits the reaction [the compound results in increased expression of TNF protein] (PMID 30719803)
- saikosaponin D inhibits the reaction [the compound results in increased expression of TNF protein] (PMID 17278221)
- salvianolic acid A inhibits the reaction [the compound results in increased expression of TNF protein] (PMID 17244260)
- sesamol inhibits the reaction [the compound results in increased expression of TNF protein] (PMID 25410024)
- Silymarin inhibits the reaction [the compound results in increased expression of TNF mRNA] (PMID 38500399)
- Silymarin inhibits the reaction [the compound results in increased expression of TNF protein] (PMID 25410024)
- Telmisartan inhibits the reaction [the compound results in increased expression of TNF protein] (PMID 26929000)
- teriflunomide inhibits the reaction [the compound results in increased secretion of TNF protein] (PMID 15586409)
- Thalidomide inhibits the reaction [the compound results in increased expression of TNF protein] (PMID 16943688)
- Thioctic Acid inhibits the reaction [the compound results in increased expression of TNF mRNA] (PMID 29233029)
- schizandrin B inhibits the reaction [the compound results in increased expression of TNFAIP1 mRNA] (PMID 31150632)
- schizandrin B inhibits the reaction [the compound results in increased expression of TNFAIP6 mRNA] (PMID 31150632)
- schizandrin B inhibits the reaction [the compound results in increased expression of TNFRSF10B mRNA] (PMID 31150632)
- schizandrin B inhibits the reaction [the compound results in increased expression of TNFRSF12A mRNA] (PMID 31150632)
- almond oil inhibits the reaction [the compound results in increased expression of TNFRSF1A mRNA] (PMID 27623180)
- schizandrin B inhibits the reaction [the compound results in increased expression of TNFRSF21 mRNA] (PMID 31150632)
- schizandrin B inhibits the reaction [the compound results in decreased expression of TNFRSF25 mRNA] (PMID 31150632)
- schizandrin B inhibits the reaction [the compound results in decreased expression of TNFSF10 mRNA] (PMID 31150632)
- [Ethanol co-treated with pyrazole co-treated with the compound] results in increased expression of TNFSF9 mRNA (PMID 16610055)
- schizandrin B inhibits the reaction [the compound results in increased expression of TNN mRNA] (PMID 31150632)
- schizandrin B inhibits the reaction [the compound results in increased expression of TNNI2 mRNA] (PMID 31150632)
- schizandrin B inhibits the reaction [the compound results in increased expression of TNPO3 mRNA] (PMID 31150632)
- schizandrin B inhibits the reaction [the compound results in decreased expression of TOB1 mRNA] (PMID 31150632)
- schizandrin B inhibits the reaction [the compound results in increased expression of TOMM40 mRNA] (PMID 31150632)
- schizandrin B inhibits the reaction [the compound results in increased expression of TOX3 mRNA] (PMID 31150632)
- schizandrin B inhibits the reaction [the compound results in increased expression of TOX4 mRNA] (PMID 31150632)
- schizandrin B inhibits the reaction [the compound results in increased expression of TP53 mRNA] (PMID 31150632)
- schizandrin B inhibits the reaction [the compound results in decreased expression of TP53I13 mRNA] (PMID 31150632)
- schizandrin B inhibits the reaction [the compound results in decreased expression of TP53I3 mRNA] (PMID 31150632)
- schizandrin B inhibits the reaction [the compound results in increased expression of TP53INP1 mRNA] (PMID 31150632)
- schizandrin B inhibits the reaction [the compound results in decreased expression of TP53INP2 mRNA] (PMID 31150632)
- schizandrin B inhibits the reaction [the compound results in increased expression of TP53RK mRNA] (PMID 31150632)
- schizandrin B inhibits the reaction [the compound results in decreased expression of TPCN1 mRNA] (PMID 31150632)
- schizandrin B inhibits the reaction [the compound results in decreased expression of TPGS2 mRNA] (PMID 31150632)
- schizandrin B inhibits the reaction [the compound results in decreased expression of TPI1 mRNA] (PMID 31150632)
- schizandrin B inhibits the reaction [the compound results in increased expression of TPM1 mRNA] (PMID 31150632)
- schizandrin B inhibits the reaction [the compound results in increased expression of TPM4 mRNA] (PMID 31150632)
- schizandrin B inhibits the reaction [the compound results in decreased expression of TPMT mRNA] (PMID 31150632)
- schizandrin B inhibits the reaction [the compound results in decreased expression of TPP1 mRNA] (PMID 31150632)
- schizandrin B inhibits the reaction [the compound results in increased expression of TPP2 mRNA] (PMID 31150632)
- schizandrin B inhibits the reaction [the compound results in decreased expression of TPPP mRNA] (PMID 31150632)
- schizandrin B inhibits the reaction [the compound results in decreased expression of TPST1 mRNA] (PMID 31150632)
- [Ethanol co-treated with pyrazole co-treated with the compound] results in decreased expression of TRAF2 mRNA (PMID 16610055)
- [Ethanol co-treated with pyrazole co-treated with the compound] results in increased expression of TRAIP mRNA (PMID 16610055)
- schizandrin B inhibits the reaction [the compound results in increased expression of TRAK2 mRNA] (PMID 31150632)
- schizandrin B inhibits the reaction [the compound results in decreased expression of TRAPPC1 mRNA] (PMID 31150632)
- schizandrin B inhibits the reaction [the compound results in decreased expression of TRAPPC6A mRNA] (PMID 31150632)
- schizandrin B inhibits the reaction [the compound results in decreased expression of TRHDE mRNA] (PMID 31150632)
- schizandrin B inhibits the reaction [the compound results in increased expression of TRIB3 mRNA] (PMID 31150632)
- schizandrin B inhibits the reaction [the compound results in decreased expression of TRIM14 mRNA] (PMID 31150632)
- schizandrin B inhibits the reaction [the compound results in decreased expression of TRIM21 mRNA] (PMID 31150632)
- schizandrin B inhibits the reaction [the compound results in increased expression of TRIM27 mRNA] (PMID 31150632)
- schizandrin B inhibits the reaction [the compound results in decreased expression of TRIM34 mRNA] (PMID 31150632)
- schizandrin B inhibits the reaction [the compound results in increased expression of TRIM35 mRNA] (PMID 31150632)
- schizandrin B inhibits the reaction [the compound results in decreased expression of TRIM5 mRNA] (PMID 31150632)
- schizandrin B inhibits the reaction [the compound results in increased expression of TRIM7 mRNA] (PMID 31150632)
- schizandrin B inhibits the reaction [the compound results in decreased expression of TRIM8 mRNA] (PMID 31150632)
- schizandrin B inhibits the reaction [the compound results in increased expression of TRMT10A mRNA] (PMID 31150632)
- schizandrin B inhibits the reaction [the compound results in increased expression of TRMT6 mRNA] (PMID 31150632)
- schizandrin B inhibits the reaction [the compound results in increased expression of TRPM4 mRNA] (PMID 31150632)
- schizandrin B inhibits the reaction [the compound results in decreased expression of TRPM6 mRNA] (PMID 31150632)
- schizandrin B inhibits the reaction [the compound results in decreased expression of TRPM7 mRNA] (PMID 31150632)
- schizandrin B inhibits the reaction [the compound results in decreased expression of TSC22D1 mRNA] (PMID 31150632)
- schizandrin B inhibits the reaction [the compound results in decreased expression of TSC22D3 mRNA] (PMID 31150632)
- schizandrin B inhibits the reaction [the compound results in increased expression of TSEN15 mRNA] (PMID 31150632)
- schizandrin B inhibits the reaction [the compound results in decreased expression of TSPAN12 mRNA] (PMID 31150632)
- schizandrin B inhibits the reaction [the compound results in decreased expression of TSPAN15 mRNA] (PMID 31150632)
- schizandrin B inhibits the reaction [the compound results in decreased expression of TSPAN33 mRNA] (PMID 31150632)
- schizandrin B inhibits the reaction [the compound results in decreased expression of TSPAN6 mRNA] (PMID 31150632)
- schizandrin B inhibits the reaction [the compound results in decreased expression of TSPAN7 mRNA] (PMID 31150632)
- schizandrin B inhibits the reaction [the compound results in increased expression of TSR1 mRNA] (PMID 31150632)
- [Olive Oil analog co-treated with the compound] affects the expression of TST protein (PMID 25303780)
- schizandrin B inhibits the reaction [the compound results in decreased expression of TST mRNA] (PMID 31150632)
- schizandrin B inhibits the reaction [the compound results in increased expression of TTC1 mRNA] (PMID 31150632)
- schizandrin B inhibits the reaction [the compound results in increased expression of TTC27 mRNA] (PMID 31150632)
- schizandrin B inhibits the reaction [the compound results in decreased expression of TTC36 mRNA] (PMID 31150632)
- schizandrin B inhibits the reaction [the compound results in decreased expression of TTC38 mRNA] (PMID 31150632)
- schizandrin B inhibits the reaction [the compound results in increased expression of TTC9 mRNA] (PMID 31150632)
- schizandrin B inhibits the reaction [the compound results in decreased expression of TTPA mRNA] (PMID 31150632)
- schizandrin B inhibits the reaction [the compound results in increased expression of TTPAL mRNA] (PMID 31150632)
- schizandrin B inhibits the reaction [the compound results in decreased expression of TTR mRNA] (PMID 31150632)
- schizandrin B inhibits the reaction [the compound results in decreased expression of TTYH2 mRNA] (PMID 31150632)
- schizandrin B inhibits the reaction [the compound results in decreased expression of TTYH3 mRNA] (PMID 31150632)
- schizandrin B inhibits the reaction [the compound results in increased expression of TUBA1A mRNA] (PMID 31150632)
- schizandrin B inhibits the reaction [the compound results in increased expression of TUBA1C mRNA] (PMID 31150632)
- schizandrin B inhibits the reaction [the compound results in increased expression of TUBA4A mRNA] (PMID 31150632)
- schizandrin B inhibits the reaction [the compound results in increased expression of TUBB2A mRNA] (PMID 31150632)
- schizandrin B inhibits the reaction [the compound results in increased expression of TUBB3 mRNA] (PMID 31150632)
- schizandrin B inhibits the reaction [the compound results in increased expression of TUBB4B mRNA] (PMID 31150632)
- schizandrin B inhibits the reaction [the compound results in increased expression of TUBB6 mRNA] (PMID 31150632)
- schizandrin B inhibits the reaction [the compound results in increased expression of TUT1 mRNA] (PMID 31150632)
- schizandrin B inhibits the reaction [the compound results in increased expression of TWF1 mRNA] (PMID 31150632)
- [Olive Oil analog co-treated with the compound] affects the expression of TXNDC12 protein (PMID 25303780)
- schizandrin B inhibits the reaction [the compound results in decreased expression of TXNDC16 mRNA] (PMID 31150632)
- schizandrin B inhibits the reaction [the compound results in increased expression of TXNDC5 mRNA] (PMID 31150632)
- schizandrin B inhibits the reaction [the compound results in increased expression of TXNL4B mRNA] (PMID 31150632)
- schizandrin B inhibits the reaction [the compound results in decreased expression of TXNRD2 mRNA] (PMID 31150632)
- schizandrin B inhibits the reaction [the compound results in decreased expression of TXNRD3 mRNA] (PMID 31150632)
- schizandrin B inhibits the reaction [the compound results in decreased expression of TYK2 mRNA] (PMID 31150632)
- schizandrin B inhibits the reaction [the compound results in increased expression of U2AF1 mRNA] (PMID 31150632)
- schizandrin B inhibits the reaction [the compound results in decreased expression of UAP1L1 mRNA] (PMID 31150632)
- schizandrin B inhibits the reaction [the compound results in increased expression of UAP1L2 mRNA] (PMID 31150632)
- schizandrin B inhibits the reaction [the compound results in increased expression of UBA2-PS1 mRNA] (PMID 31150632)
- schizandrin B inhibits the reaction [the compound results in increased expression of UBA5 mRNA] (PMID 31150632)
- schizandrin B inhibits the reaction [the compound results in increased expression of UBALD2 mRNA] (PMID 31150632)
- schizandrin B inhibits the reaction [the compound results in increased expression of UBAP1 mRNA] (PMID 31150632)
- schizandrin B inhibits the reaction [the compound results in increased expression of UBAP2 mRNA] (PMID 31150632)
- schizandrin B inhibits the reaction [the compound results in decreased expression of UBD mRNA] (PMID 31150632)
- schizandrin B inhibits the reaction [the compound results in increased expression of UBE2B mRNA] (PMID 31150632)
- schizandrin B inhibits the reaction [the compound results in increased expression of UBE2G2 mRNA] (PMID 31150632)
- schizandrin B inhibits the reaction [the compound results in increased expression of UBE2J1 mRNA] (PMID 31150632)
- schizandrin B inhibits the reaction [the compound results in decreased expression of UBE2L6 mRNA] (PMID 31150632)
- schizandrin B inhibits the reaction [the compound results in increased expression of UBE2O mRNA] (PMID 31150632)
- schizandrin B inhibits the reaction [the compound results in increased expression of UBE3C mRNA] (PMID 31150632)
- schizandrin B inhibits the reaction [the compound results in increased expression of UBTD2 mRNA] (PMID 31150632)
- schizandrin B inhibits the reaction [the compound results in increased expression of UBXN4 mRNA] (PMID 31150632)
- schizandrin B inhibits the reaction [the compound results in increased expression of UBXN8 mRNA] (PMID 31150632)
- schizandrin B inhibits the reaction [the compound results in increased expression of UCHL3-PS1 mRNA] (PMID 31150632)
- schizandrin B inhibits the reaction [the compound results in increased expression of UCK2 mRNA] (PMID 31150632)
- gadolinium chloride inhibits the reaction [the compound results in increased expression of UCP2 mRNA] (PMID 18314881)
- Vitamin E inhibits the reaction [the compound results in increased expression of UCP2 mRNA] (PMID 18314881)
- schizandrin B inhibits the reaction [the compound results in increased expression of UFD1 mRNA] (PMID 31150632)
- schizandrin B inhibits the reaction [the compound results in increased expression of UGDH mRNA] (PMID 31150632)
- schizandrin B inhibits the reaction [the compound results in decreased expression of UGT1A5 mRNA] (PMID 31150632)
- [the compound co-treated with Valproic Acid] results in increased expression of UGT1A8 mRNA (PMID 17617793)
- schizandrin B inhibits the reaction [the compound results in decreased expression of UGT2A3 mRNA] (PMID 31150632)
- schizandrin B inhibits the reaction [the compound results in decreased expression of UGT2B10 mRNA] (PMID 31150632)
- schizandrin B inhibits the reaction [the compound results in decreased expression of UGT2B17 mRNA] (PMID 31150632)
- schizandrin B inhibits the reaction [the compound results in decreased expression of UGT2B34L1 mRNA] (PMID 31150632)
- schizandrin B inhibits the reaction [the compound results in decreased expression of UGT2B37 mRNA] (PMID 31150632)
- schizandrin B inhibits the reaction [the compound results in decreased expression of ULK2 mRNA] (PMID 31150632)
- schizandrin B inhibits the reaction [the compound results in increased expression of UMPS mRNA] (PMID 31150632)
- schizandrin B inhibits the reaction [the compound results in increased expression of UNC5B mRNA] (PMID 31150632)
- schizandrin B inhibits the reaction [the compound results in decreased expression of UNC5CL mRNA] (PMID 31150632)
- schizandrin B inhibits the reaction [the compound results in decreased expression of UNC5D mRNA] (PMID 31150632)
- schizandrin B inhibits the reaction [the compound results in decreased expression of UOX mRNA] (PMID 31150632)
- schizandrin B inhibits the reaction [the compound results in decreased expression of UPP2 mRNA] (PMID 31150632)
- schizandrin B inhibits the reaction [the compound results in increased expression of UPRT mRNA] (PMID 31150632)
- schizandrin B inhibits the reaction [the compound results in decreased expression of UQCRH mRNA] (PMID 31150632)
- schizandrin B inhibits the reaction [the compound results in decreased expression of URAD mRNA] (PMID 31150632)
- schizandrin B inhibits the reaction [the compound results in decreased expression of URAH mRNA] (PMID 31150632)
- schizandrin B inhibits the reaction [the compound results in increased expression of URB1 mRNA] (PMID 31150632)
- schizandrin B inhibits the reaction [the compound results in increased expression of URB2 mRNA] (PMID 31150632)
- schizandrin B inhibits the reaction [the compound results in decreased expression of UROC1 mRNA] (PMID 31150632)
- schizandrin B inhibits the reaction [the compound results in decreased expression of UROD mRNA] (PMID 31150632)
- schizandrin B inhibits the reaction [the compound results in decreased expression of UROS mRNA] (PMID 31150632)
- schizandrin B inhibits the reaction [the compound results in decreased expression of USH2A mRNA] (PMID 31150632)
- schizandrin B inhibits the reaction [the compound results in increased expression of USP10 mRNA] (PMID 31150632)
- schizandrin B inhibits the reaction [the compound results in increased expression of USP13 mRNA] (PMID 31150632)
- schizandrin B inhibits the reaction [the compound results in increased expression of USP14 mRNA] (PMID 31150632)
- schizandrin B inhibits the reaction [the compound results in increased expression of USP16 mRNA] (PMID 31150632)
- schizandrin B inhibits the reaction [the compound results in decreased expression of USP2 mRNA] (PMID 31150632)
- schizandrin B inhibits the reaction [the compound results in increased expression of USP31 mRNA] (PMID 31150632)
- schizandrin B inhibits the reaction [the compound results in increased expression of USP33 mRNA] (PMID 31150632)
- schizandrin B inhibits the reaction [the compound results in decreased expression of USP40 mRNA] (PMID 31150632)
- schizandrin B inhibits the reaction [the compound results in decreased expression of USP49 mRNA] (PMID 31150632)
- schizandrin B inhibits the reaction [the compound results in decreased expression of USP8 mRNA] (PMID 31150632)
- schizandrin B inhibits the reaction [the compound results in increased expression of USPL1 mRNA] (PMID 31150632)
- schizandrin B inhibits the reaction [the compound results in decreased expression of UST4R mRNA] (PMID 31150632)
- schizandrin B inhibits the reaction [the compound results in increased expression of UTP11 mRNA] (PMID 31150632)
- schizandrin B inhibits the reaction [the compound results in increased expression of UTP14A mRNA] (PMID 31150632)
- schizandrin B inhibits the reaction [the compound results in increased expression of UTP15 mRNA] (PMID 31150632)
- schizandrin B inhibits the reaction [the compound results in increased expression of UTP18 mRNA] (PMID 31150632)
- schizandrin B inhibits the reaction [the compound results in increased expression of UTP20 mRNA] (PMID 31150632)
- schizandrin B inhibits the reaction [the compound results in increased expression of UTP3 mRNA] (PMID 31150632)
- schizandrin B inhibits the reaction [the compound results in decreased expression of VAMP5 mRNA] (PMID 31150632)
- schizandrin B inhibits the reaction [the compound results in decreased expression of VAMP8 mRNA] (PMID 31150632)
- schizandrin B inhibits the reaction [the compound results in increased expression of VARS1 mRNA] (PMID 31150632)
- schizandrin B inhibits the reaction [the compound results in decreased expression of VAV2 mRNA] (PMID 31150632)
- [Olive Oil analog co-treated with the compound] affects the expression of VCP protein (PMID 25303780)
- 1,2,4-triazole analog inhibits the reaction [[Diethylnitrosamine co-treated with the compound] results in increased expression of VEGFA protein] (PMID 28693887)
- Curcumin inhibits the reaction [the compound results in increased expression of VEGFA mRNA] (PMID 23845850)
- [Diethylnitrosamine co-treated with the compound] results in increased expression of VEGFA protein (PMID 28693887)
- Ellagic Acid inhibits the reaction [the compound results in increased expression of VEGFA protein] (PMID 35236242)
- schizandrin B inhibits the reaction [the compound results in increased expression of VEGFC mRNA] (PMID 31150632)
- schizandrin B inhibits the reaction [the compound results in decreased expression of VEPH1 mRNA] (PMID 31150632)
- schizandrin B inhibits the reaction [the compound results in increased expression of VHL mRNA] (PMID 31150632)
- schizandrin B inhibits the reaction [the compound results in decreased expression of VILL mRNA] (PMID 31150632)
- Carvedilol inhibits the reaction [the compound results in increased expression of VIM protein] (PMID 30254303)
- schizandrin B inhibits the reaction [the compound results in decreased expression of VKORC1 mRNA] (PMID 31150632)
- schizandrin B inhibits the reaction [the compound results in increased expression of VLDLR mRNA] (PMID 31150632)
- schizandrin B inhibits the reaction [the compound results in increased expression of VOM2R-PS40 mRNA] (PMID 31150632)
- schizandrin B inhibits the reaction [the compound results in decreased expression of VPS13B mRNA] (PMID 31150632)
- schizandrin B inhibits the reaction [the compound results in decreased expression of VPS13C mRNA] (PMID 31150632)
- schizandrin B inhibits the reaction [the compound results in increased expression of VPS37A mRNA] (PMID 31150632)
- schizandrin B inhibits the reaction [the compound results in decreased expression of VPS41 mRNA] (PMID 31150632)
- schizandrin B inhibits the reaction [the compound results in decreased expression of VWA8 mRNA] (PMID 31150632)
- schizandrin B inhibits the reaction [the compound results in decreased expression of VWCE mRNA] (PMID 31150632)
- Curcumin inhibits the reaction [the compound results in increased expression of VWF mRNA] (PMID 23845850)
- Curcumin inhibits the reaction [the compound results in increased expression of VWF protein] (PMID 23845850)
- schizandrin B inhibits the reaction [the compound results in increased expression of WARS1 mRNA] (PMID 31150632)
- schizandrin B inhibits the reaction [the compound results in decreased expression of WBP1L mRNA] (PMID 31150632)
- schizandrin B inhibits the reaction [the compound results in increased expression of WDR12 mRNA] (PMID 31150632)
- schizandrin B inhibits the reaction [the compound results in increased expression of WDR3 mRNA] (PMID 31150632)
- schizandrin B inhibits the reaction [the compound results in increased expression of WDR43 mRNA] (PMID 31150632)
- schizandrin B inhibits the reaction [the compound results in increased expression of WDR46 mRNA] (PMID 31150632)
- schizandrin B inhibits the reaction [the compound results in increased expression of WDR5 mRNA] (PMID 31150632)
- schizandrin B inhibits the reaction [the compound results in decreased expression of WDR6 mRNA] (PMID 31150632)
- schizandrin B inhibits the reaction [the compound results in increased expression of WDR74 mRNA] (PMID 31150632)
- schizandrin B inhibits the reaction [the compound results in increased expression of WDR75 mRNA] (PMID 31150632)
- schizandrin B inhibits the reaction [the compound results in increased expression of WDR77 mRNA] (PMID 31150632)
- schizandrin B inhibits the reaction [the compound results in increased expression of WDR91 mRNA] (PMID 31150632)
- schizandrin B inhibits the reaction [the compound results in decreased expression of WDTC1 mRNA] (PMID 31150632)
- schizandrin B inhibits the reaction [the compound results in increased expression of WIPI2 mRNA] (PMID 31150632)
- schizandrin B inhibits the reaction [the compound results in increased expression of WNT9B mRNA] (PMID 31150632)
- schizandrin B inhibits the reaction [the compound results in decreased expression of WWOX mRNA] (PMID 31150632)
- baicalein inhibits the reaction [the compound results in increased expression of XBP1 protein] (PMID 33779329)
- 12-tungstophosphoric acid inhibits the reaction [the compound results in increased activity of XDH protein] (PMID 17727797)
- Anthocyanins inhibits the reaction [the compound results in increased activity of XDH protein] (PMID 30825423)
- the compound results in increased expression of and results in increased activity of XDH protein (PMID 17727797)
- sodium tungstate(VI) inhibits the reaction [the compound results in increased activity of XDH protein] (PMID 17727797)
- schizandrin B inhibits the reaction [the compound results in decreased expression of XKR8 mRNA] (PMID 31150632)
- schizandrin B inhibits the reaction [the compound results in decreased expression of XKR9 mRNA] (PMID 31150632)
- schizandrin B inhibits the reaction [the compound results in decreased expression of XPA mRNA] (PMID 31150632)
- schizandrin B inhibits the reaction [the compound results in decreased expression of XPNPEP2 mRNA] (PMID 31150632)
- schizandrin B inhibits the reaction [the compound results in increased expression of XPOT mRNA] (PMID 31150632)
- schizandrin B inhibits the reaction [the compound results in decreased expression of XRCC1 mRNA] (PMID 31150632)
- schizandrin B inhibits the reaction [the compound results in decreased expression of XYLB mRNA] (PMID 31150632)
- schizandrin B inhibits the reaction [the compound results in decreased expression of XYLT2 mRNA] (PMID 31150632)
- schizandrin B inhibits the reaction [the compound results in increased expression of YAE1 mRNA] (PMID 31150632)
- schizandrin B inhibits the reaction [the compound results in increased expression of YAP1 mRNA] (PMID 31150632)
- schizandrin B inhibits the reaction [the compound results in increased expression of YARS1 mRNA] (PMID 31150632)
- schizandrin B inhibits the reaction [the compound results in increased expression of YBX3 mRNA] (PMID 31150632)
- schizandrin B inhibits the reaction [the compound results in increased expression of YDJC mRNA] (PMID 31150632)
- schizandrin B inhibits the reaction [the compound results in decreased expression of YIPF1 mRNA] (PMID 31150632)
- schizandrin B inhibits the reaction [the compound results in increased expression of YIPF5 mRNA] (PMID 31150632)
- schizandrin B inhibits the reaction [the compound results in increased expression of YJU2B mRNA] (PMID 31150632)
- schizandrin B inhibits the reaction [the compound results in increased expression of YOD1 mRNA] (PMID 31150632)
- schizandrin B inhibits the reaction [the compound results in increased expression of YPEL5 mRNA] (PMID 31150632)
- schizandrin B inhibits the reaction [the compound results in increased expression of YTHDF2 mRNA] (PMID 31150632)
- schizandrin B inhibits the reaction [the compound results in increased expression of YWHAG mRNA] (PMID 31150632)
- schizandrin B inhibits the reaction [the compound results in decreased expression of ZAN mRNA] (PMID 31150632)
- schizandrin B inhibits the reaction [the compound results in decreased expression of ZAP70 mRNA] (PMID 31150632)
- schizandrin B inhibits the reaction [the compound results in decreased expression of ZBTB12 mRNA] (PMID 31150632)
- schizandrin B inhibits the reaction [the compound results in decreased expression of ZBTB26 mRNA] (PMID 31150632)
- schizandrin B inhibits the reaction [the compound results in decreased expression of ZBTB38 mRNA] (PMID 31150632)
- schizandrin B inhibits the reaction [the compound results in decreased expression of ZBTB5 mRNA] (PMID 31150632)
- schizandrin B inhibits the reaction [the compound results in increased expression of ZBTB8A mRNA] (PMID 31150632)
- schizandrin B inhibits the reaction [the compound results in decreased expression of ZBTB8OS mRNA] (PMID 31150632)
- schizandrin B inhibits the reaction [the compound results in increased expression of ZC3H12A mRNA] (PMID 31150632)
- schizandrin B inhibits the reaction [the compound results in decreased expression of ZC4H2 mRNA] (PMID 31150632)
- schizandrin B inhibits the reaction [the compound results in decreased expression of ZCCHC24 mRNA] (PMID 31150632)

Compound: Carbon Tetrachloride (MeSH D002251)
